# Cystic leukoencephalopathy without megalencephaly
KEGG disease H00878
Category: Nervous system disease; Congenital disorder of metabolism

Cystic leukoencephalopathy without megalencephaly is an autosomal recessive infantile-onset neurological disorder. The affected individuals are asymptomatic at birth and show a static encephalopathy with normo- or microcephaly and psychomotor impairment within the first year of life. Brain magnetic resonance imaging (MRI) shows bilateral anterior temporal lobe cystic lesions and enlarged inferior horns combined with multifocal white matter alterations. Loss-of-function mutations in the gene encoding the RNASET2 glycoprotein lead to this disorder.

Genes
  RNASET2 (ribonuclease T2)

Classification
  Human diseases > Nervous system diseases > Neurodegenerative diseases
  Human diseases > Congenital disorders of metabolism > Congenital disorders of lipid/glycolipid metabolism
  Human diseases in ICD-11 classification > 05 Endocrine, nutritional or metabolic diseases > Metabolic disorders > Inborn errors of metabolism > 5C55  Inborn errors of purine, pyrimidine or nucleotide metabolism

Cross-references
  ICD-11: 5C55.2
  ICD-10: E75.2
  MeSH: C567845
  OMIM: 612951

References
  Henneke M et al. RNASET2-deficient cystic leukoencephalopathy resembles congenital cytomegalovirus brain infection. Nat Genet 41:773-5 (2009) doi:10.1038/ng.398
